Enterobacterial common antigen biosynthesis in Yersinia pestis bv. Antiqua (strain Antiqua)

Class: Bacterial outer membrane biogenesis

Member: TDP-N-acetylfucosamine:lipid II N-acetylfucosaminyltransferase, gene wecF (YPA_0161), UniProt Q1CBP2, EC 2.4.1.325
  beta-D-ManNAcA-(1->4)-alpha-D-GlcNAc-di-trans,octa-cis-undecaprenyl diphosphate + dTDP-4-acetamido-4,6-dideoxy-alpha-D-galactose = alpha-D-FucNAc4-(1->4)-beta-D-ManNAcA-(1->4)-D-GlcNAc-undecaprenyl diphosphate + dTDP + H(+) [RHEA:28759]
  Location: Cell inner membrane; Peripheral membrane protein
  Evidence for the pathway: by sequence model
Member: UDP-N-acetyl-D-mannosaminuronic acid transferase, gene wecG (YPA_0163), UniProt Q1CBP0, EC 2.4.1.180
  UDP-N-acetyl-alpha-D-mannosaminouronate + N-acetyl-alpha-D-glucosaminyl-di-trans,octa-cis-undecaprenyl diphosphate = beta-D-ManNAcA-(1->4)-alpha-D-GlcNAc-di-trans,octa-cis-undecaprenyl diphosphate + UDP + H(+) [RHEA:28366]
  Function: Catalyzes the synthesis of Und-PP-GlcNAc-ManNAcA (Lipid II), the second lipid-linked intermediate involved in enterobacterial common antigen (ECA) synthesis.
  Evidence for the pathway: by sequence model
Member: Probable ECA polymerase, gene wzyE (YPA_0162), UniProt Q1CBP1
  Location: Cell inner membrane; Multi-pass membrane protein
  Function: Probably involved in the polymerization of enterobacterial common antigen (ECA) trisaccharide repeat units.
  Evidence for the pathway: by sequence model
